Organism: Ectopseudomonas mendocina (strain ymp) (Pseudomonas mendocina)

Member: 7-cyano-7-deazaguanine synthase, gene queC (Pmen_1281), UniProt A4XRT0, EC 6.3.4.20
  7-carboxy-7-carbaguanine + NH4(+) + 2 ATP => 7-cyano-7-carbaguanine + 2 AMP + 2 diphosphate + 2 H(+) [RHEA:27982]
  7-carboxy-7-carbaguanine + ATP + H(+) => 7-carboxyadenylyl-7-carbaguanine + diphosphate [RHEA:85175]
  7-carboxyadenylyl-7-carbaguanine + NH4(+) => 7-amido-7-carbaguanine + AMP + 2 H(+) [RHEA:85179]
  7-amido-7-carbaguanine + ATP => 7-iminomethyladenylyl-7-carbaguanine + diphosphate [RHEA:85183]
  7-iminomethyladenylyl-7-carbaguanine => 7-cyano-7-carbaguanine + AMP + H(+) [RHEA:85187]
  Cofactors: Zn(2+)
  Evidence for the pathway: by sequence model

Pathway: 7-cyano-7-deazaguanine biosynthesis (purine metabolism) in Ectopseudomonas mendocina (strain ymp) (Pseudomonas mendocina).
